Pathway figure: Salidroside and liver fibrosis
Paper: Salidroside ameliorates autophagy and activation of hepatic stellate cells in mice via NF-κB and TGF-β1/Smad3 pathways. Jiao Feng, et al. Drug Des Devel Ther. 2018;12:1837-1853. PMC6021006, F6
Text mining of the figure suggests these Homo sapiens genes: IK, SMAD3, SMAD4

Caption: Protective mechanisms of salidroside against liver fibrosis.Notes: Salidroside inhibits the production of TGF-β1 in KCs and HSCs via the NF-κB signaling pathway. Insufficient TGF-β1 results in the reduced activation of HSCs and downregulation of the TGF-β1/Smad3 signaling pathway, including decreased ECM production and inhibition of autophagy.Abbreviations: BDL, bile duct ligation; CCl4, carbon tetrachloride; ECM, extracellular matrix; HSCs, hepatic stellate cells; KCs, Kupffer cells.
